5-aminolevulinyl-CoA (cpd33491) in ModelSEED biochemistry

formula C26H40N8O18P3S, charge -3, mass 877.626; SMILES CC(C)(COP(=O)([O-])OP(=O)([O-])OC[C@H]1O[C@@H](n2cnc3c(N)ncnc32)[C@H](O)[C@@H]1OP(=O)([O-])[O-])[C@@H](O)C(=O)NCCC(=O)NCCSC(=O)CCC(=O)C[NH3+]; InChIKey USHTXQXRLUTZHZ-ZMHDXICWSA-K

Synonyms: 5-aminolevulinyl-coenzyme A

MetaCyc CPD-16937

Formed in:
- ATP + CoA + 5-Aminolevulinate <=> PPi + AMP + 5-aminolevulinyl-CoA (rxn45445)
Consumed in:
- 5-aminolevulinyl-CoA => CoA + H+ + 2-amino-3-hydroxycyclopent-2-enone (rxn41652)
- 5-aminolevulinyl-CoA => CoA + H+ + 2,5-piperidinedione (rxn44133)